The Monopeptide-based Artificial Anion Channel (MP-AAC) Family (TC 1.D.102)

Transporter Classification Database family. Class 1: Channels/Pores; subclass 1.D: Non-Ribosomally Synthesized Channels.

The Monopeptide-based Artificial Anion Channel (MP-AAC) Family

Chloride-selective transmembrane carriers or channels might be useful in treating channelopathies and/or cancers. Existing channels are limited by their large molecular weights, weak activities or low anion

selectivities. Ren et al. 2018 described a readily accessible and robust monopeptide-based scaffold for the reliable construction of halogen bond-mediated artificial anion channels via directional assembly of electron-deficient iodine atoms, which create a transmembrane pathway for facilitating anion transport. The high intrinsic modularity of the backbone of the scaffold, which enables the rapid and combinatorial optimization of the transport activity and selectivity of channels, effectively allows synthesis of a highly active chloride channel A10. Such high activity in chloride transport subsequently leads to an excellent IC50 value of 20 muM toward inhibiting the growth of human breast cancer cells (BT-474), an anticancer activity that is even higher than that of the well-known anticancer agent cisplatin.